1,2-Dimethylhydrazine (part 20 of 21)
Mus musculus, Comparative Toxicogenomics Database, MeSH D019813

- Folic Acid inhibits the reaction [1,2-Dimethylhydrazine results in decreased expression of USP2 mRNA] (PMID 22206623)
- [1,2-Dimethylhydrazine co-treated with Folic Acid] results in decreased expression of USP20 mRNA (PMID 22206623)
- [1,2-Dimethylhydrazine co-treated with Folic Acid] results in increased expression of USP21 mRNA (PMID 22206623)
- [1,2-Dimethylhydrazine co-treated with Folic Acid] results in decreased expression of USP25 mRNA (PMID 22206623)
- Folic Acid inhibits the reaction [1,2-Dimethylhydrazine results in decreased expression of USP32 mRNA] (PMID 22206623)
- [1,2-Dimethylhydrazine co-treated with Folic Acid] results in decreased expression of USP33 mRNA (PMID 22206623)
- [1,2-Dimethylhydrazine co-treated with Folic Acid] results in decreased expression of USP4 mRNA (PMID 22206623)
- Folic Acid inhibits the reaction [1,2-Dimethylhydrazine results in decreased expression of USP45 mRNA] (PMID 22206623)
- [1,2-Dimethylhydrazine co-treated with Folic Acid] results in increased expression of USP5 mRNA (PMID 22206623)
- [1,2-Dimethylhydrazine co-treated with Folic Acid] results in decreased expression of USP7 mRNA (PMID 22206623)
- [1,2-Dimethylhydrazine co-treated with Folic Acid] results in decreased expression of USPL1 mRNA (PMID 22206623)
- [1,2-Dimethylhydrazine co-treated with Folic Acid] results in decreased expression of UTP11 mRNA (PMID 22206623)
- [1,2-Dimethylhydrazine co-treated with Folic Acid] results in increased expression of UTP4 mRNA (PMID 22206623)
- [1,2-Dimethylhydrazine co-treated with Folic Acid] results in increased expression of UTP6 mRNA (PMID 22206623)
- [1,2-Dimethylhydrazine co-treated with Folic Acid] results in decreased expression of UVRAG mRNA (PMID 22206623)
- [1,2-Dimethylhydrazine co-treated with Folic Acid] results in increased expression of UXT mRNA (PMID 22206623)
- [1,2-Dimethylhydrazine co-treated with Folic Acid] results in decreased expression of VAMP7 mRNA (PMID 22206623)
- Folic Acid inhibits the reaction [1,2-Dimethylhydrazine results in increased expression of VAMP8 mRNA] (PMID 22206623)
- Folic Acid inhibits the reaction [1,2-Dimethylhydrazine results in decreased expression of VAPB mRNA] (PMID 22206623)
- Folic Acid inhibits the reaction [1,2-Dimethylhydrazine results in increased expression of VARS1 mRNA] (PMID 22206623)
- [1,2-Dimethylhydrazine co-treated with Folic Acid] results in increased expression of VASH1 mRNA (PMID 22206623)
- Folic Acid inhibits the reaction [1,2-Dimethylhydrazine results in increased expression of VASP mRNA] (PMID 22206623)
- Folic Acid inhibits the reaction [1,2-Dimethylhydrazine results in increased expression of VAT1 mRNA] (PMID 22206623)
- [1,2-Dimethylhydrazine co-treated with Folic Acid] results in decreased expression of VCF1 mRNA (PMID 22206623)
- Folic Acid inhibits the reaction [1,2-Dimethylhydrazine results in increased expression of VCL mRNA] (PMID 22206623)
- Folic Acid inhibits the reaction [1,2-Dimethylhydrazine results in increased expression of VCP mRNA] (PMID 22206623)
- [1,2-Dimethylhydrazine co-treated with Folic Acid] results in decreased expression of VCPIP1 mRNA (PMID 22206623)
- [1,2-Dimethylhydrazine co-treated with Folic Acid] results in decreased expression of VDAC3 mRNA (PMID 22206623)
- [1,2-Dimethylhydrazine co-treated with Folic Acid] results in decreased expression of VDR mRNA (PMID 22206623)
- [1,2-Dimethylhydrazine co-treated with Folic Acid] results in decreased expression of VEGFB mRNA (PMID 22206623)
- [1,2-Dimethylhydrazine co-treated with Folic Acid] results in decreased expression of VEGFC mRNA (PMID 22206623)
- [1,2-Dimethylhydrazine co-treated with Folic Acid] results in decreased expression of VIL1 mRNA (PMID 22206623)
- [1,2-Dimethylhydrazine co-treated with Folic Acid] results in decreased expression of VIPAS39 mRNA (PMID 22206623)
- [1,2-Dimethylhydrazine co-treated with Folic Acid] results in increased expression of VIPR1 mRNA (PMID 22206623)
- [1,2-Dimethylhydrazine co-treated with Folic Acid] results in decreased expression of VKORC1 mRNA (PMID 22206623)
- [1,2-Dimethylhydrazine co-treated with Folic Acid] results in decreased expression of VMAC mRNA (PMID 22206623)
- Folic Acid inhibits the reaction [1,2-Dimethylhydrazine results in decreased expression of VMN1R206 mRNA] (PMID 22206623)
- Folic Acid inhibits the reaction [1,2-Dimethylhydrazine results in decreased expression of VMN2R61 mRNA] (PMID 22206623)
- [1,2-Dimethylhydrazine co-treated with Folic Acid] results in decreased expression of VOPP1 mRNA (PMID 22206623)
- [1,2-Dimethylhydrazine co-treated with Folic Acid] results in decreased expression of VPS25 mRNA (PMID 22206623)
- [1,2-Dimethylhydrazine co-treated with Folic Acid] results in decreased expression of VPS26C mRNA (PMID 22206623)
- [1,2-Dimethylhydrazine co-treated with Folic Acid] results in decreased expression of VPS29 mRNA (PMID 22206623)
- [1,2-Dimethylhydrazine co-treated with Folic Acid] results in decreased expression of VPS33A mRNA (PMID 22206623)
- [1,2-Dimethylhydrazine co-treated with Folic Acid] results in decreased expression of VPS35 mRNA (PMID 22206623)
- [1,2-Dimethylhydrazine co-treated with Folic Acid] results in increased expression of VPS35L mRNA (PMID 22206623)
- [1,2-Dimethylhydrazine co-treated with Folic Acid] results in decreased expression of VPS36 mRNA (PMID 22206623)
- [1,2-Dimethylhydrazine co-treated with Folic Acid] results in decreased expression of VPS37B mRNA (PMID 22206623)
- [1,2-Dimethylhydrazine co-treated with Folic Acid] results in increased expression of VPS37D mRNA (PMID 22206623)
- [1,2-Dimethylhydrazine co-treated with Folic Acid] results in decreased expression of VPS41 mRNA (PMID 22206623)
- Folic Acid inhibits the reaction [1,2-Dimethylhydrazine results in increased expression of VPS45 mRNA] (PMID 22206623)
- [1,2-Dimethylhydrazine co-treated with Folic Acid] results in decreased expression of VPS4B mRNA (PMID 22206623)
- [1,2-Dimethylhydrazine co-treated with Folic Acid] results in decreased expression of VPS50 mRNA (PMID 22206623)
- [1,2-Dimethylhydrazine co-treated with Folic Acid] results in decreased expression of VPS54 mRNA (PMID 22206623)
- [1,2-Dimethylhydrazine co-treated with Folic Acid] results in increased expression of VRK2 mRNA (PMID 22206623)
- [1,2-Dimethylhydrazine co-treated with Folic Acid] results in decreased expression of VRK3 mRNA (PMID 22206623)
- [1,2-Dimethylhydrazine co-treated with Folic Acid] results in decreased expression of VTI1B mRNA (PMID 22206623)
- [1,2-Dimethylhydrazine co-treated with Folic Acid] results in decreased expression of VWA5A mRNA (PMID 22206623)
- [1,2-Dimethylhydrazine co-treated with Folic Acid] results in decreased expression of VWA8 mRNA (PMID 22206623)
- [1,2-Dimethylhydrazine co-treated with Folic Acid] results in increased expression of WAPL mRNA (PMID 22206623)
- [1,2-Dimethylhydrazine co-treated with Folic Acid] results in increased expression of WAS mRNA (PMID 22206623)
- [1,2-Dimethylhydrazine co-treated with Folic Acid] results in increased expression of WASHC3 mRNA (PMID 22206623)
- [1,2-Dimethylhydrazine co-treated with Folic Acid] results in increased expression of WASHC5 mRNA (PMID 22206623)
- [1,2-Dimethylhydrazine co-treated with Folic Acid] results in decreased expression of WBP1 mRNA (PMID 22206623)
- [1,2-Dimethylhydrazine co-treated with Folic Acid] results in decreased expression of WBP2 mRNA (PMID 22206623)
- [1,2-Dimethylhydrazine co-treated with Folic Acid] results in decreased expression of WDFY1 mRNA (PMID 22206623)
- [1,2-Dimethylhydrazine co-treated with Folic Acid] results in decreased expression of WDR1 mRNA (PMID 22206623)
- Folic Acid inhibits the reaction [1,2-Dimethylhydrazine results in increased expression of WDR13 mRNA] (PMID 22206623)
- [1,2-Dimethylhydrazine co-treated with Folic Acid] results in decreased expression of WDR24 mRNA (PMID 22206623)
- [1,2-Dimethylhydrazine co-treated with Folic Acid] results in decreased expression of WDR3 mRNA (PMID 22206623)
- Folic Acid inhibits the reaction [1,2-Dimethylhydrazine results in increased expression of WDR36 mRNA] (PMID 22206623)
- Folic Acid inhibits the reaction [1,2-Dimethylhydrazine results in increased expression of WDR43 mRNA] (PMID 22206623)
- [1,2-Dimethylhydrazine co-treated with Folic Acid] results in decreased expression of WDR45 mRNA (PMID 22206623)
- [1,2-Dimethylhydrazine co-treated with Folic Acid] results in decreased expression of WDR46 mRNA (PMID 22206623)
- Folic Acid inhibits the reaction [1,2-Dimethylhydrazine results in decreased expression of WDR47 mRNA] (PMID 22206623)
- [1,2-Dimethylhydrazine co-treated with Folic Acid] results in decreased expression of WDR53 mRNA (PMID 22206623)
- [1,2-Dimethylhydrazine co-treated with Folic Acid] results in decreased expression of WDR55 mRNA (PMID 22206623)
- Folic Acid inhibits the reaction [1,2-Dimethylhydrazine results in increased expression of WDR6 mRNA] (PMID 22206623)
- Folic Acid inhibits the reaction [1,2-Dimethylhydrazine results in increased expression of WDR62 mRNA] (PMID 22206623)
- [1,2-Dimethylhydrazine co-treated with Folic Acid] results in decreased expression of WDR73 mRNA (PMID 22206623)
- Folic Acid inhibits the reaction [1,2-Dimethylhydrazine results in increased expression of WDR75 mRNA] (PMID 22206623)
- [1,2-Dimethylhydrazine co-treated with Folic Acid] results in decreased expression of WFS1 mRNA (PMID 22206623)
- Folic Acid inhibits the reaction [1,2-Dimethylhydrazine results in increased expression of WIPF1 mRNA] (PMID 22206623)
- [1,2-Dimethylhydrazine co-treated with Folic Acid] results in decreased expression of WIPF2 mRNA (PMID 22206623)
- [1,2-Dimethylhydrazine co-treated with Folic Acid] results in decreased expression of WLS mRNA (PMID 22206623)
- Folic Acid inhibits the reaction [1,2-Dimethylhydrazine results in decreased expression of WNK1 mRNA] (PMID 22206623)
- Folic Acid inhibits the reaction [1,2-Dimethylhydrazine results in decreased expression of WNT9B mRNA] (PMID 22206623)
- [1,2-Dimethylhydrazine co-treated with Folic Acid] results in decreased expression of WRNIP1 mRNA (PMID 22206623)
- [1,2-Dimethylhydrazine co-treated with Folic Acid] results in decreased expression of WSB1 mRNA (PMID 22206623)
- Folic Acid inhibits the reaction [1,2-Dimethylhydrazine results in increased expression of WSB2 mRNA] (PMID 22206623)
- [1,2-Dimethylhydrazine co-treated with Folic Acid] results in increased expression of WSCD2 mRNA (PMID 22206623)
- [1,2-Dimethylhydrazine co-treated with Folic Acid] results in decreased expression of WTIP mRNA (PMID 22206623)
- [1,2-Dimethylhydrazine co-treated with Folic Acid] results in decreased expression of WWC2 mRNA (PMID 22206623)
- [1,2-Dimethylhydrazine co-treated with Folic Acid] results in decreased expression of XAB2 mRNA (PMID 22206623)
- [1,2-Dimethylhydrazine co-treated with Folic Acid] results in decreased expression of XAF1 mRNA (PMID 22206623)
- Folic Acid inhibits the reaction [1,2-Dimethylhydrazine results in increased expression of XPC mRNA] (PMID 22206623)
- [1,2-Dimethylhydrazine co-treated with Folic Acid] results in increased expression of XPNPEP1 mRNA (PMID 22206623)
- [1,2-Dimethylhydrazine co-treated with Folic Acid] results in increased expression of XPO1 mRNA (PMID 22206623)
- [1,2-Dimethylhydrazine co-treated with Folic Acid] results in increased expression of XPO5 mRNA (PMID 22206623)
- [1,2-Dimethylhydrazine co-treated with Folic Acid] results in decreased expression of XRCC1 mRNA (PMID 22206623)
- Folic Acid inhibits the reaction [1,2-Dimethylhydrazine results in decreased expression of XRCC4 mRNA] (PMID 22206623)
- [1,2-Dimethylhydrazine co-treated with Folic Acid] results in decreased expression of XRCC5 mRNA (PMID 22206623)
- [1,2-Dimethylhydrazine co-treated with Folic Acid] results in increased expression of XRCC6 mRNA (PMID 22206623)
- Folic Acid inhibits the reaction [1,2-Dimethylhydrazine results in decreased expression of XRN1 mRNA] (PMID 22206623)
- [1,2-Dimethylhydrazine co-treated with Folic Acid] results in increased expression of XYLT2 mRNA (PMID 22206623)
- Folic Acid inhibits the reaction [1,2-Dimethylhydrazine results in increased expression of YAF2 mRNA] (PMID 22206623)
- Folic Acid inhibits the reaction [1,2-Dimethylhydrazine results in decreased expression of YBEY mRNA] (PMID 22206623)
- [1,2-Dimethylhydrazine co-treated with Folic Acid] results in decreased expression of YBX1 mRNA (PMID 22206623)
- [1,2-Dimethylhydrazine co-treated with Folic Acid] results in decreased expression of YBX2 mRNA (PMID 22206623)
- [1,2-Dimethylhydrazine co-treated with Folic Acid] results in decreased expression of YDJC mRNA (PMID 22206623)
- [1,2-Dimethylhydrazine co-treated with Folic Acid] results in decreased expression of YEATS2 mRNA (PMID 22206623)
- [1,2-Dimethylhydrazine co-treated with Folic Acid] results in decreased expression of YIF1B mRNA (PMID 22206623)
- [1,2-Dimethylhydrazine co-treated with Folic Acid] results in decreased expression of YIPF1 mRNA (PMID 22206623)
- Folic Acid inhibits the reaction [1,2-Dimethylhydrazine results in increased expression of YIPF3 mRNA] (PMID 22206623)
- Folic Acid inhibits the reaction [1,2-Dimethylhydrazine results in decreased expression of YIPF4 mRNA] (PMID 22206623)
- [1,2-Dimethylhydrazine co-treated with Folic Acid] results in decreased expression of YIPF5 mRNA (PMID 22206623)
- [1,2-Dimethylhydrazine co-treated with Folic Acid] results in increased expression of YKT6 mRNA (PMID 22206623)
- [1,2-Dimethylhydrazine co-treated with Folic Acid] results in increased expression of YPEL3 mRNA (PMID 22206623)
- [1,2-Dimethylhydrazine co-treated with Folic Acid] results in increased expression of YTHDF1 mRNA (PMID 22206623)
- [1,2-Dimethylhydrazine co-treated with Folic Acid] results in decreased expression of YTHDF3 mRNA (PMID 22206623)
- [1,2-Dimethylhydrazine co-treated with Folic Acid] results in decreased expression of YWHAB mRNA (PMID 22206623)
- Folic Acid inhibits the reaction [1,2-Dimethylhydrazine results in decreased expression of YWHAE mRNA] (PMID 22206623)
- [1,2-Dimethylhydrazine co-treated with Folic Acid] results in decreased expression of YWHAG mRNA (PMID 22206623)
- [1,2-Dimethylhydrazine co-treated with Folic Acid] results in decreased expression of YWHAH mRNA (PMID 22206623)
- [1,2-Dimethylhydrazine co-treated with Folic Acid] results in decreased expression of YWHAQ mRNA (PMID 22206623)
- [1,2-Dimethylhydrazine co-treated with Folic Acid] results in decreased expression of YWHAZ mRNA (PMID 22206623)
- [1,2-Dimethylhydrazine co-treated with Folic Acid] results in decreased expression of ZBED4 mRNA (PMID 22206623)
- [1,2-Dimethylhydrazine co-treated with Folic Acid] results in decreased expression of ZBTB18 mRNA (PMID 22206623)
- [1,2-Dimethylhydrazine co-treated with Folic Acid] results in decreased expression of ZBTB22 mRNA (PMID 22206623)
- Folic Acid inhibits the reaction [1,2-Dimethylhydrazine results in decreased expression of ZBTB33 mRNA] (PMID 22206623)
- [1,2-Dimethylhydrazine co-treated with Folic Acid] results in decreased expression of ZBTB4 mRNA (PMID 22206623)
- [1,2-Dimethylhydrazine co-treated with Folic Acid] results in increased expression of ZBTB40 mRNA (PMID 22206623)
- [1,2-Dimethylhydrazine co-treated with Folic Acid] results in decreased expression of ZBTB45 mRNA (PMID 22206623)
- [1,2-Dimethylhydrazine co-treated with Folic Acid] results in decreased expression of ZBTB7A mRNA (PMID 22206623)
- [1,2-Dimethylhydrazine co-treated with Folic Acid] results in decreased expression of ZBTB7B mRNA (PMID 22206623)
- [1,2-Dimethylhydrazine co-treated with Folic Acid] results in decreased expression of ZC2HC1A mRNA (PMID 22206623)
- [1,2-Dimethylhydrazine co-treated with Folic Acid] results in decreased expression of ZC3H13 mRNA (PMID 22206623)
- [1,2-Dimethylhydrazine co-treated with Folic Acid] results in decreased expression of ZC3H14 mRNA (PMID 22206623)
- [1,2-Dimethylhydrazine co-treated with Folic Acid] results in decreased expression of ZC3H15 mRNA (PMID 22206623)
- Folic Acid inhibits the reaction [1,2-Dimethylhydrazine results in increased expression of ZC3H7B mRNA] (PMID 22206623)
- [1,2-Dimethylhydrazine co-treated with Folic Acid] results in decreased expression of ZCCHC10 mRNA (PMID 22206623)
- Folic Acid inhibits the reaction [1,2-Dimethylhydrazine results in increased expression of ZCCHC18 mRNA] (PMID 22206623)
- [1,2-Dimethylhydrazine co-treated with Folic Acid] results in decreased expression of ZCCHC3 mRNA (PMID 22206623)
- Folic Acid inhibits the reaction [1,2-Dimethylhydrazine results in decreased expression of ZCCHC7 mRNA] (PMID 22206623)
- [1,2-Dimethylhydrazine co-treated with Folic Acid] results in decreased expression of ZCCHC9 mRNA (PMID 22206623)
- [1,2-Dimethylhydrazine co-treated with Folic Acid] results in decreased expression of ZDHHC13 mRNA (PMID 22206623)
- [1,2-Dimethylhydrazine co-treated with Folic Acid] results in decreased expression of ZDHHC16 mRNA (PMID 22206623)
- Folic Acid inhibits the reaction [1,2-Dimethylhydrazine results in increased expression of ZDHHC2 mRNA] (PMID 22206623)
- [1,2-Dimethylhydrazine co-treated with Folic Acid] results in decreased expression of ZDHHC5 mRNA (PMID 22206623)
- [1,2-Dimethylhydrazine co-treated with Folic Acid] results in decreased expression of ZDHHC6 mRNA (PMID 22206623)
- [1,2-Dimethylhydrazine co-treated with Folic Acid] results in decreased expression of ZDHHC9 mRNA (PMID 22206623)
- [1,2-Dimethylhydrazine co-treated with Folic Acid] results in increased expression of ZEB1 mRNA (PMID 22206623)
- [1,2-Dimethylhydrazine co-treated with Folic Acid] results in decreased expression of ZFAND1 mRNA (PMID 22206623)
- [1,2-Dimethylhydrazine co-treated with Folic Acid] results in decreased expression of ZFAND2B mRNA (PMID 22206623)
- [1,2-Dimethylhydrazine co-treated with Folic Acid] results in decreased expression of ZFAND5 mRNA (PMID 22206623)
- [1,2-Dimethylhydrazine co-treated with Folic Acid] results in decreased expression of ZFAND6 mRNA (PMID 22206623)
- [1,2-Dimethylhydrazine co-treated with Folic Acid] results in decreased expression of ZFAS1 mRNA (PMID 22206623)
- [1,2-Dimethylhydrazine co-treated with Folic Acid] results in decreased expression of ZFP110 mRNA (PMID 22206623)
- Folic Acid inhibits the reaction [1,2-Dimethylhydrazine results in decreased expression of ZFP131 mRNA] (PMID 22206623)
- [1,2-Dimethylhydrazine co-treated with Folic Acid] results in decreased expression of ZFP148 mRNA (PMID 22206623)
- [1,2-Dimethylhydrazine co-treated with Folic Acid] results in decreased expression of ZFP207 mRNA (PMID 22206623)
- [1,2-Dimethylhydrazine co-treated with Folic Acid] results in decreased expression of ZFP212 mRNA (PMID 22206623)
- [1,2-Dimethylhydrazine co-treated with Folic Acid] results in decreased expression of ZFP275 mRNA (PMID 22206623)
- [1,2-Dimethylhydrazine co-treated with Folic Acid] results in decreased expression of ZFP276 mRNA (PMID 22206623)
- [1,2-Dimethylhydrazine co-treated with Folic Acid] results in decreased expression of ZFP277 mRNA (PMID 22206623)
- [1,2-Dimethylhydrazine co-treated with Folic Acid] results in decreased expression of ZFP280B mRNA (PMID 22206623)
- Folic Acid inhibits the reaction [1,2-Dimethylhydrazine results in decreased expression of ZFP30 mRNA] (PMID 22206623)
- [1,2-Dimethylhydrazine co-treated with Folic Acid] results in decreased expression of ZFP322A mRNA (PMID 22206623)
- [1,2-Dimethylhydrazine co-treated with Folic Acid] results in decreased expression of ZFP326 mRNA (PMID 22206623)
- [1,2-Dimethylhydrazine co-treated with Folic Acid] results in decreased expression of ZFP330 mRNA (PMID 22206623)
- Folic Acid inhibits the reaction [1,2-Dimethylhydrazine results in increased expression of ZFP35 mRNA] (PMID 22206623)
- [1,2-Dimethylhydrazine co-treated with Folic Acid] results in increased expression of ZFP367 mRNA (PMID 22206623)
- [1,2-Dimethylhydrazine co-treated with Folic Acid] results in decreased expression of ZFP36L1 mRNA (PMID 22206623)
- Folic Acid inhibits the reaction [1,2-Dimethylhydrazine results in decreased expression of ZFP385A mRNA] (PMID 22206623)
- [1,2-Dimethylhydrazine co-treated with Folic Acid] results in decreased expression of ZFP407 mRNA (PMID 22206623)
- [1,2-Dimethylhydrazine co-treated with Folic Acid] results in decreased expression of ZFP410 mRNA (PMID 22206623)
- [1,2-Dimethylhydrazine co-treated with Folic Acid] results in decreased expression of ZFP422 mRNA (PMID 22206623)
- [1,2-Dimethylhydrazine co-treated with Folic Acid] results in decreased expression of ZFP426 mRNA (PMID 22206623)
- [1,2-Dimethylhydrazine co-treated with Folic Acid] results in decreased expression of ZFP46 mRNA (PMID 22206623)
- Folic Acid inhibits the reaction [1,2-Dimethylhydrazine results in decreased expression of ZFP467 mRNA] (PMID 22206623)
- [1,2-Dimethylhydrazine co-treated with Folic Acid] results in decreased expression of ZFP503 mRNA (PMID 22206623)
- [1,2-Dimethylhydrazine co-treated with Folic Acid] results in decreased expression of ZFP511 mRNA (PMID 22206623)
- [1,2-Dimethylhydrazine co-treated with Folic Acid] results in decreased expression of ZFP521 mRNA (PMID 22206623)
- [1,2-Dimethylhydrazine co-treated with Folic Acid] results in decreased expression of ZFP524 mRNA (PMID 22206623)
- [1,2-Dimethylhydrazine co-treated with Folic Acid] results in decreased expression of ZFP574 mRNA (PMID 22206623)
- [1,2-Dimethylhydrazine co-treated with Folic Acid] results in decreased expression of ZFP593 mRNA (PMID 22206623)
- Folic Acid inhibits the reaction [1,2-Dimethylhydrazine results in increased expression of ZFP617 mRNA] (PMID 22206623)
- [1,2-Dimethylhydrazine co-treated with Folic Acid] results in increased expression of ZFP622 mRNA (PMID 22206623)
- [1,2-Dimethylhydrazine co-treated with Folic Acid] results in increased expression of ZFP628 mRNA (PMID 22206623)
- [1,2-Dimethylhydrazine co-treated with Folic Acid] results in decreased expression of ZFP637 mRNA (PMID 22206623)
- [1,2-Dimethylhydrazine co-treated with Folic Acid] results in decreased expression of ZFP64 mRNA (PMID 22206623)
- Folic Acid inhibits the reaction [1,2-Dimethylhydrazine results in decreased expression of ZFP655 mRNA] (PMID 22206623)
- [1,2-Dimethylhydrazine co-treated with Folic Acid] results in increased expression of ZFP658 mRNA (PMID 22206623)
- [1,2-Dimethylhydrazine co-treated with Folic Acid] results in decreased expression of ZFP68 mRNA (PMID 22206623)
- [1,2-Dimethylhydrazine co-treated with Folic Acid] results in decreased expression of ZFP687 mRNA (PMID 22206623)
- [1,2-Dimethylhydrazine co-treated with Folic Acid] results in decreased expression of ZFP688 mRNA (PMID 22206623)
- [1,2-Dimethylhydrazine co-treated with Folic Acid] results in decreased expression of ZFP691 mRNA (PMID 22206623)
- Folic Acid inhibits the reaction [1,2-Dimethylhydrazine results in increased expression of ZFP692 mRNA] (PMID 22206623)
- [1,2-Dimethylhydrazine co-treated with Folic Acid] results in decreased expression of ZFP707 mRNA (PMID 22206623)
- Folic Acid inhibits the reaction [1,2-Dimethylhydrazine results in decreased expression of ZFP710 mRNA] (PMID 22206623)
- [1,2-Dimethylhydrazine co-treated with Folic Acid] results in decreased expression of ZFP746 mRNA (PMID 22206623)
- [1,2-Dimethylhydrazine co-treated with Folic Acid] results in decreased expression of ZFP764 mRNA (PMID 22206623)
- [1,2-Dimethylhydrazine co-treated with Folic Acid] results in decreased expression of ZFP787 mRNA (PMID 22206623)
- Folic Acid inhibits the reaction [1,2-Dimethylhydrazine results in increased expression of ZFP821 mRNA] (PMID 22206623)
- [1,2-Dimethylhydrazine co-treated with Folic Acid] results in increased expression of ZFP84 mRNA (PMID 22206623)
- [1,2-Dimethylhydrazine co-treated with Folic Acid] results in decreased expression of ZFP846 mRNA (PMID 22206623)
- [1,2-Dimethylhydrazine co-treated with Folic Acid] results in decreased expression of ZFP87 mRNA (PMID 22206623)
- [1,2-Dimethylhydrazine co-treated with Folic Acid] results in increased expression of ZFP946 mRNA (PMID 22206623)
- [1,2-Dimethylhydrazine co-treated with Folic Acid] results in decreased expression of ZFP960 mRNA (PMID 22206623)
- [1,2-Dimethylhydrazine co-treated with Folic Acid] results in decreased expression of ZFP975 mRNA (PMID 22206623)
- [1,2-Dimethylhydrazine co-treated with Folic Acid] results in increased expression of ZFP984 mRNA (PMID 22206623)
- [1,2-Dimethylhydrazine co-treated with Folic Acid] results in decreased expression of ZFTRAF1 mRNA (PMID 22206623)
- [1,2-Dimethylhydrazine co-treated with Folic Acid] results in decreased expression of ZFYVE19 mRNA (PMID 22206623)
- [1,2-Dimethylhydrazine co-treated with Folic Acid] results in decreased expression of ZFYVE21 mRNA (PMID 22206623)
- [1,2-Dimethylhydrazine co-treated with Folic Acid] results in decreased expression of ZFYVE27 mRNA (PMID 22206623)
- Folic Acid inhibits the reaction [1,2-Dimethylhydrazine results in decreased expression of ZKSCAN1 mRNA] (PMID 22206623)
- [1,2-Dimethylhydrazine co-treated with Folic Acid] results in decreased expression of ZKSCAN14 mRNA (PMID 22206623)
- [1,2-Dimethylhydrazine co-treated with Folic Acid] results in decreased expression of ZKSCAN17 mRNA (PMID 22206623)
- [1,2-Dimethylhydrazine co-treated with Folic Acid] results in increased expression of ZKSCAN5 mRNA (PMID 22206623)
- [1,2-Dimethylhydrazine co-treated with Folic Acid] results in decreased expression of ZMAT2 mRNA (PMID 22206623)
- [1,2-Dimethylhydrazine co-treated with Folic Acid] results in decreased expression of ZMAT3 mRNA (PMID 22206623)
- [1,2-Dimethylhydrazine co-treated with Folic Acid] results in decreased expression of ZMPSTE24 mRNA (PMID 22206623)
- [1,2-Dimethylhydrazine co-treated with Folic Acid] results in decreased expression of ZMYM5 mRNA (PMID 22206623)
- [1,2-Dimethylhydrazine co-treated with Folic Acid] results in decreased expression of ZMYND11 mRNA (PMID 22206623)
- [1,2-Dimethylhydrazine co-treated with Folic Acid] results in decreased expression of ZMYND8 mRNA (PMID 22206623)
- [1,2-Dimethylhydrazine co-treated with Folic Acid] results in increased expression of ZNFX1 mRNA (PMID 22206623)
- [1,2-Dimethylhydrazine co-treated with Folic Acid] results in decreased expression of ZNHIT2 mRNA (PMID 22206623)
- [1,2-Dimethylhydrazine co-treated with Folic Acid] results in decreased expression of ZNRD2 mRNA (PMID 22206623)
- [1,2-Dimethylhydrazine co-treated with Folic Acid] results in increased expression of ZNRF2 mRNA (PMID 22206623)
- [1,2-Dimethylhydrazine co-treated with Folic Acid] results in increased expression of ZPR1 mRNA (PMID 22206623)
- [1,2-Dimethylhydrazine co-treated with Folic Acid] results in decreased expression of ZRSR2-PS1 mRNA (PMID 22206623)
- [1,2-Dimethylhydrazine co-treated with Folic Acid] results in increased expression of ZSCAN12 mRNA (PMID 22206623)
- [1,2-Dimethylhydrazine co-treated with Folic Acid] results in decreased expression of ZW10 mRNA (PMID 22206623)
- [1,2-Dimethylhydrazine co-treated with Folic Acid] results in decreased expression of ZWINT mRNA (PMID 22206623)
- [1,2-Dimethylhydrazine co-treated with Folic Acid] results in decreased expression of ZXDB mRNA (PMID 22206623)
- [1,2-Dimethylhydrazine co-treated with Folic Acid] results in decreased expression of ZYX mRNA (PMID 22206623)
- [1,2-Dimethylhydrazine co-treated with Folic Acid] results in decreased expression of ZZEF1 mRNA (PMID 22206623)

Effects on cell and tissue processes:
- 1,2-Dimethylhydrazine results in increased cell death, in Colon (PMID 30090573)
- Arsenic Trioxide promotes the reaction [1,2-Dimethylhydrazine results in increased cell death], in Colon (PMID 30090573)
- 1,2-Dimethylhydrazine results in increased cell population proliferation, in Colon (PMID 33190582)
- 1,2-Dimethylhydrazine results in increased cell population proliferation, in Intestines, Adult Stem Cells, Organoids (PMID 38563870)
- Carboplatin inhibits the reaction [1,2-Dimethylhydrazine results in increased cell population proliferation], in Colon (PMID 33190582)
- Carboplatin promotes the reaction [Pulsatilla saponin A inhibits the reaction [1,2-Dimethylhydrazine results in increased cell population proliferation]], in Colon (PMID 33190582)
- Pulsatilla saponin A inhibits the reaction [1,2-Dimethylhydrazine results in increased cell population proliferation], in Colon (PMID 33190582)
- Pulsatilla saponin A promotes the reaction [Carboplatin inhibits the reaction [1,2-Dimethylhydrazine results in increased cell population proliferation]], in Colon (PMID 33190582)
- [Sulindac co-treated with 1,2-Dimethylhydrazine] results in increased cell population proliferation, in Colon, Epithelial Cells (PMID 9745616)
- 1,2-Dimethylhydrazine results in decreased cell-substrate adhesion, in Intestines, Adult Stem Cells, Organoids (PMID 38563870)
- 1,2-Dimethylhydrazine results in increased DNA modification, in Intestines, Adult Stem Cells, Organoids (PMID 38563870)
- 1,2-Dimethylhydrazine affects glutathione biosynthetic process, in Colon (PMID 30090573)
- Arsenic Trioxide affects the reaction [1,2-Dimethylhydrazine affects glutathione biosynthetic process], in Colon (PMID 30090573)
- 1,2-Dimethylhydrazine affects histone deacetylase activity, in Colon (PMID 26388957)
- sulforaphane affects the reaction [1,2-Dimethylhydrazine affects histone deacetylase activity], in Colon (PMID 26388957)
- 1,2-Dimethylhydrazine affects histone H4 acetylation, in Colon (PMID 26388957)
- sulforaphane affects the reaction [1,2-Dimethylhydrazine affects histone H4 acetylation], in Colon (PMID 26388957)
- [Arsenic Trioxide co-treated with 1,2-Dimethylhydrazine] results in increased lipid catabolic process, in Colon (PMID 30090573)
- 1,2-Dimethylhydrazine results in increased nitric oxide biosynthetic process, in Colon (PMID 30090573)
